Pathway figure: Triterpenoid synthesis pathway
Paper: Transcriptome Sequencing of Gynostemma pentaphyllum to Identify Genes and Enzymes Involved in Triterpenoid Biosynthesis. Qicong Chen, et al. Int J Genomics. 2016;2016:7840914. PMC5206855, F1

Caption: Triterpenoid synthesis pathway. Note: AACT: acetyl-CoA C-acetyltransferase; HMGS: hydroxymethylglutaryl-CoA synthase; HMG-CoA: hydroxymethylglutaryl-CoA; HMGR: hydroxymethylglutaryl-CoA reductase; MVA: mevalonate; MK: mevalonate kinase; MVAP: mevalonate phosphate; MPK: mevalonate phosphate kinase; MVAPP: mevalonate diphosphate; MDC: mevalonate diphosphate decarboxylase; G3P: D-glyceraldehyde-3-phosphate acetaldehydetransferase; DXPS: 1-deoxy-D-xylulose-5-phosphate synthase; DXP: 1-deoxy-D-xylulose-5-phosphate; DXR: 1-deoxy-D-xylulose-5-phosphate reductoisomerase; MEP: 2-C-methyl-D-erythritol 4-phosphate; MCT: 2-C-methyl-D-erythritol 4-phosphate cytidylyltransferase; CDP-ME: 4-(cytidine 5′-diphospho)-2-C-methyl-D-erythritol; CDP-ME2P: 2-phospho-4-(cytidine 5′-diphospho)-2-C-methyl-D-erythritol; MECPP: 2-C-methyl-D-erythritol 2,4-cyclodiphosphate; HDS: l-hydroxy-2-methyl-butenyl-4-diphosphate synthase; HMBPP: l-hydroxy-2-methyl-2-butenyl-4-diphosphate; HDR: 4-hydroxy-3-methylbut-2-enyl diphosphate reductase; IPP: isopentenyl-PP; IDI: isopentenyl-diphosphate delta-isomerase; DMAPP: dimethylallyl-PP; GPS: geranyl-diphosphate synthase; GPS: geranyl-diphosphate synthase; GPPS: geranylgeranyl diphosphate synthase; GPP: geranylgeranyl diphosphate; FPS: farnesyl diphosphate synthase; GGPPS: geranylgeranyl diphosphate synthase; GGPP: geranylgeranyl diphosphate; SS: squalene synthase; and SE: squalene epoxidase.
